Reaction: leukotriene A4(1-) (CHEBI:57463) + water (CHEBI:15377) => leukotriene B4(1-) (CHEBI:57461)

Mechanism proposal 1 (rating 3 of 3): In the hydrolysis of Leukotriene, a water molecule, activated by Zinc acts as an acid to protonate the epoxide, causing ring opening. This leads to a carbocation, stabilised by delocalisation between the three double bonds. Nucleophilic attack by the OH- ion, activated this time by Glu 271, on the terminal double bond of the delocalised system leads to the final product Leukotriene B4. In the hydrolysis of peptides, a water molecule, activated by Glu 296 and Zinc, attacks the peptide bond leading to a tetrahedral intermediate with negative charge localised to the oxygen. This is stabilised by binding to Zn2+ and by favourable contacts between the N terminal section and Glu 271. Protonation of the leaving group by Tyr 383 leads to collapse of the intermediate and the formation of the products.
Step 1. The oxygen of the oxirane ring in leukotriene A4 deprotonates a water molecule activated by Glu271.
Step 2. The acidic oxirane ring collapses in a heterolysis.
Step 3. Asp375 deprotonates a water molecule, which attacks the intermediate in a nucleophilic addition with attendant double bond rearrangement, producing the leukotriene B4 product.
Step 4. Water deprotonates Asp375, regenerating the enzyme active site.
Chemical components: bimolecular nucleophilic addition, intermediate terminated, inferred reaction step, overall product formed, native state of enzyme regenerated, charge delocalisation, decyclisation, heterolysis, overall reactant used, intermediate formation, proton transfer
References: (PMID:11917124); (PMID:11175901); (PMID:17481555); (PMID:11675384)

Mechanism proposal 2 (rating 2 of 3): This proposal proceeds via an ester intermediate. In this scheme, the zinc alone activates and opens the epoxide, and the carboxylate of Glu-271 attacks LTA4 at C6 to form an ester intermediate. In a concerted SN2′ reaction, this ester can then be attacked by an hydroxyl group or a carboxylate at C12, and the negative charge can move along the conjugated triene system, eventually leading to an alkyl-oxygen cleavage instead of a normal ester cleavage.
Step 1. Glu271 initiates a nucleophilic attack on the epoxide group.
Step 2. Asp375 deprotonates a water molecule, which attacks the intermediate in a nucleophilic addition with attendant double bond rearrangement, producing the leukotriene B4 product with concomitant deprotonation of a zinc bound water.
Chemical components: intermediate terminated, overall product formed, bimolecular nucleophilic substitution with allylic rearrangement, native state of enzyme regenerated, overall reactant used, intermediate formation, proton transfer
References: (PMID:11675384)

Catalytic residues:
- His300 (His299 in PDB 1hs6 chain A, CATH 1.10.1740.60): metal ligand
- His296 (His295 in PDB 1hs6 chain A, CATH 1.10.1740.60): metal ligand
- Glu297 (Glu296 in PDB 1hs6 chain A, CATH 1.10.1740.60): electrostatic stabiliser
- Glu272 (Glu271 in PDB 1hs6 chain A, CATH 1.10.1740.60): electrostatic stabiliser, hydrogen bond acceptor, nucleofuge, nucleophile
- Tyr384 (Tyr383 in PDB 1hs6 chain A, CATH 1.10.390.10): electrostatic stabiliser
- Asp376 (Asp375 in PDB 1hs6 chain A, CATH 1.10.390.10): hydrogen bond acceptor, hydrogen bond donor, proton acceptor, proton donor
- Glu319 (Glu318 in PDB 1hs6 chain A, CATH 1.10.390.10): metal ligand

The enzyme is leukotriene-A4 hydrolase (EC 3.3.2.6), M-CSA entry 166. Reference protein: LTA4H (P09960) of Homo sapiens (Human).
Leukotriene A4 hydrolase/ Aminopeptidase is involved in the immune response in humans, and is unique in its ability to catalyse two very different reactions at the active site. Not only is it able to catalyse the hydrolysis of the epoxide Leukotriene A4 to produce the potent immune activator Leukotriene B4, it is also able to catalyse the hydrolysis of peptide bonds, acting on the first peptide bond after the N terminal. One active site is enough to confer such variety of function, so the enzyme represents a yardstick of evolutionary efficiency seldom reached in nature. It displays a characteristic Zinc binding motif at the active site (GXMEN) which places it in the family M1 of Zinc metalloproteases.
